Reaction catalysed:
- formate + H(+) = H2 + CO2
Rhea reactions: formate + H(+) = H2 + CO2 (RHEA:27610)

This is EC 1.17.98.5, hydrogen-dependent carbon dioxide reductase.
Class: Oxidoreductases (EC 1.-.-.-) > Acting on CH or CH2 groups (EC 1.17.-.-) > With other, known, acceptors (EC 1.17.98.-)
Comments:
- The enzyme, originally characterized from the acetogenic bacterium Acetobacterium woodii, catalyzes the reduction of CO2 to formate with electrons provided by the oxidation of molecular hydrogen.
- It consists of two catalytic subunits - a hydrogenase and a formate dehydrogenase, which are connected by two types of electron transfer subunits.
- The enzyme forms membrane-anchored nanowires in which the electron-transfer subunits oligomerize through their C-terminal helices to form the backbone of the filament.
- The rapid electron transfer via the filaments enhances the activity of the enzyme, resulting in a very high catalytic turnover rate.
- While the reaction is similar to that catalyzed by the formate hydrogenlyase complex, which is formed by EC 1.17.98.4 and EC 1.12.7.2, this enzyme is not biased toward formate oxidation, and does not require ferredoxin in order to complete the reaction (although it is able to use reduced ferredoxin instead of dihydrogen for the reduction of CO2).
